A Model for the Signaling Pathway that Regulates Nucellus, Endosperm, and Endothelium Development after Fertilization.Black and red arrows indicate functional and transcriptional relationships, respectively
Endosperm and Nucellus Develop Antagonistically in Arabidopsis Seeds. Wenjia Xu, et al. Plant Cell. 2016 Jun;28(6):1343-1360. PMC4944409, F8

A Model for the Signaling Pathway that Regulates Nucellus, Endosperm, and Endothelium Development after Fertilization.Black and red arrows indicate functional and transcriptional relationships, respectively. Solid and dashed arrows indicate direct and unknown regulations, respectively. The endothelium (yellow), endosperm (blue), and nucellus (orange) tissues are shown in color. PAB, proanthocyanidin biosynthesis; CD, cell division; CE, cell elongation; G, growth.

Text mining of the figure suggests these Homo sapiens genes: MSI1
